MNXR150336: Quinidinone:NADPH oxidoreductase (epimerizing)

Reaction: 2 H(+) + quinidinone + NADPH = quinine + NADP(+)
Mass and charge balanced.
Compounds:
- H(+) (MNXM1; mnx:PROTON), H, charge 1, SMILES [H+]
- quinidinone (MNXM735611; metacycM:CPD-9848), C20H22N2O2, charge 0, SMILES C=C[C@@H]1CN2CC[C@@H]1CC2C(=O)C1=CC=NC2=C1C=C(OC)C=C2
- NADPH (MNXM738702; chebi:57783), C21H26N7O17P3, charge -4, SMILES NC(=O)C1=CN([C@@H]2O[C@H](COP(=O)([O-])OP(=O)([O-])OC[C@H]3O[C@@H](N4C=NC5=C4N=CN=C5N)[C@H](OP(=O)([O-])[O-])[C@@H]3O)[C@@H](O)[C@H]2O)C=CC1
- quinine (MNXM2862; chebi:137041), C20H25N2O2, charge 1, SMILES C=C[C@H]1C[N@@H+]2CC[C@H]1C[C@H]2[C@H](O)C1=CC=NC2=C1C=C(OC)C=C2
- NADP(+) (MNXM5; chebi:58349), C21H25N7O17P3, charge -3, SMILES NC(=O)C1=CC=C[N+]([C@@H]2O[C@H](COP(=O)([O-])OP(=O)([O-])OC[C@H]3O[C@@H](N4C=NC5=C4N=CN=C5N)[C@H](OP(=O)([O-])[O-])[C@@H]3O)[C@@H](O)[C@H]2O)=C1

The same reaction in each source database:
- ModelSEED rxn14336 (Quinidinone:NADPH oxidoreductase (epimerizing); R08562): NADPH + H+ + Quinidinone = NADP + Quinine
